microRNA: mmu-miR-20b-5p (part 2 of 2)
Species: Mus musculus
Database: DIANA-TarBase

Targets supported by HITS-CLIP, continued:
Mrpl16, Mrpl19, Mrpl20, Mrpl21, Mrpl3, Mrpl32, Mrpl34, Mrpl35, Mrpl38, Mrpl39, Mrpl46, Mrpl51, Mrps10, Mrps18a, Mrps22, Mrps24, Mrps30, Mrps35, Mrps6, Mrrf, Mrs2, Mrtfa, Mrtfb, Ms4a4b, Ms4a4c,
Ms4a6b, Msantd4, Msh2, Msh6, Msi2, Msl1, Msl2, Msl3, Msl3l2, Msln, Msn, Msrb1, Msrb3, mt-Co1, mt-Cytb, mt-Nd1, mt-Nd2, mt-Nd5, Mta3, Mtarc1, Mtbp, Mtch1, Mtch2, Mtcl2, Mtdh,
Mtf1, Mtf2, Mtfr1l, Mthfd1l, Mthfd2, Mthfr, Mtln, Mtm1, Mtmr1, Mtmr10, Mtmr2, Mtmr3, Mtmr4, Mtmr6, Mtmr9, Mtnap1, Mto1, Mtor, Mtpap, Mtpn, Mtr, Mtrex, Mtrr, Mtss2, Mttp,
Mtus1, Mug1, Mup3, Mup7, Musk, Mustn1, Mvp, Mxd1, Mxd4, Mxi1, Mxra7, Myadm, Mybl1, Myc, Mycbp, Mycbp2, Mycl, Myd88, Mydgf, Myf5, Myh1, Myh10, Myh3, Myh4, Myh7,
Myh8, Myh9, Myl12a, Myl4, Mylip, Mylk, Mylk2, Mylk4, Mylpf, Mynn, Myo10, Myo18a, Myo1b, Myo1c, Myo1g, Myo5a, Myo6, Myo9a, Myo9b, Myod1, Myof, Myom1, Myom2, Mysm1, N4bp1,
N4bp2, N4bp2l1, N4bp2l2, Naa12, Naa15, Naa16, Naa25, Naa30, Naa35, Naa38, Naa40, Naa50, Naa60, Nab1, Naca, Nacc1, Nacc2, Nadk, Nae1, Nagk, Naglu, Naif1, Nampt, Nanos1, Nans,
Nap1l1, Nap1l4, Napa, Narf, Nasp, Nat8f2, Natd1, Nav1, Nav2, Naxe, Nbas, Nbea, Nbeal1, Nbeal2, Nbr1, Ncam1, Ncapd2, Ncapd3, Ncapg, Ncapg2, Ncaph, Ncbp1, Ncbp3, Ncdn, Nceh1,
Nck1, Nck2, Nckap1, Nckap1l, Ncln, Ncoa1, Ncoa2, Ncoa3, Ncoa5, Ncoa6, Ncoa7, Ncor1, Ncor2, Ncstn, Ndel1, Ndfip1, Ndfip2, Ndrg1, Ndrg2, Ndrg3, Ndrg4, Ndst1, Ndst2, Ndufa10, Ndufa2,
Ndufa5, Ndufa9, Ndufaf4, Ndufaf6, Ndufb2, Ndufb3, Ndufb8, Ndufb9, Ndufs1, Ndufs2, Ndufs4, Ndufv2, Neb, Necap1, Nectin2, Nectin3, Nedd1, Nedd4, Nedd9, Neil1, Nek1, Nek2, Nek6, Nek7, Nek9,
Nelfa, Nelfb, Nemp1, Nemp2, Neo1, Net1, Neto2, Neu1, Neu3, Neurl4, Nf1, Nf2, Nfat5, Nfatc1, Nfatc2, Nfatc3, Nfe2l1, Nfe2l2, Nfia, Nfib, Nfic, Nfil3, Nfix, Nfkb1, Nfkbia,
Nfkbiz, Nfu1, Nfya, Ngdn, Nherf1, Nhlrc2, Nhlrc3, Nhsl3, Niban1, Niban2, Nid1, Nid2, Nif3l1, Nifk, Nin, Nipa2, Nipal3, Nipbl, Nipsnap3b, Nisch, Nkap, Nkapd1, Nkrf, Nktr, Nlgn2,
Nlk, Nln, Nlrc3, Nlrc5, Nmd3, Nme1, Nme4, Nmnat1, Nmral1, Nmt1, Nmt2, Nnt, Nol10, Nol11, Nol12, Nol4l, Nol7, Nol8, Nom1, Nop16, Nop2, Nop53, Nop58, Nop9, Nosip,
Notch1, Notch2, Notch3, Nox4, Npas2, Npat, Npc1, Npc2, Npepps, Nploc4, Npm1, Nptn, Nr1d1, Nr1d2, Nr1h2, Nr2c1, Nr2c2, Nr2f2, Nr2f6, Nr3c1, Nr4a1, Nr4a2, Nr4a3, Nr6a1, Nras,
Nrbp1, Nrdc, Nrip1, Nrn1, Nrp2, Nrros, Nsd1, Nsd2, Nsd3, Nsdhl, Nsg2, Nsmaf, Nsmf, Nsun2, Nsun4, Nsun6, Nt5c3, Nt5dc1, Nt5dc3, Ntn4, Ntng2, Nuak2, Nub1, Nucb1, Nucks1,
Nucleolin, Nudt12, Nudt3, Nudt4, Nudt5, Nudt7, Nuf2, Nufip1, Nufip2, Numa1, Numb, Nup107, Nup133, Nup153, Nup155, Nup160, Nup205, Nup210, Nup214, Nup35, Nup37, Nup43, Nup50, Nup54, Nup62,
Nup85, Nup88, Nup98, Nus1, Nvl, Nxf1, Nxpe2, Nxpe3, Nxt2, Oaf, Oard1, Oas3, Oat, Oaz2, Obi1, Obscn, Obsl1, Ociad1, Ocln, Oga, Ogdh, Ogfod1, Ogfod2, Ogfod3, Ogfr,
Ogfrl1, Ogt, Oit3, Ola1, Olfm1, Olfml1, Olfml2b, Olfml3, Onecut1, Onecut2, Opa1, Orai3, Orc2, Orc5, Ormdl2, Osbp, Osbpl11, Osbpl1a, Osbpl2, Osbpl3, Osbpl7, Osbpl8, Osbpl9, Osgin2, Osm,
Osmr, Ostf1, Ostm1, Otub1, Otud1, Otud4, Otud7b, Otulin, Ovca2, Oxct1, Oxr1, Oxsm, Oxsr1, P2rx4, P2ry1, P2ry10, P2ry10b, P2ry12, P3h4, P4ha1, P4ha2, P4hb, Pabir2, Pabpc1, Pacc1,
Pacs1, Pacs2, Pacsin2, Paf1, Pafah1b1, Pafah1b2, Pag1, Pagr1a, Pah, Paics, Paip2, Paip2b, Pak1ip1, Pak2, Pakap, Palb2, Palld, Palm3, Pals1, Pan3, Pank1, Pank2, Pank3, Panx1, Papola,
Papolg, Paqr3, Paqr4, Paqr7, Paqr9, Pard6b, Parg, Park7, Parn, Parp1, Parp10, Parp12, Parp14, Parp2, Parp3, Parp4, Parp6, Parpbp, Parva, Parvb, Parvg, Pask, Patj, Patl1, Patz1,
Paxbp1, Paxip1, Pbdc1, Pbk, Pbrm1, Pbx2, Pbx3, Pbxip1, Pcbp1, Pcbp2, Pccb, Pcdh1, Pcdh7, Pcdhb17, Pcdhb18, Pcdhb22, Pcdhgc3, Pcgf3, Pcgf5, Pcgf6, Pcif1, Pck1, Pclaf, Pcm1, Pcmt1,
Pcmtd1, Pcmtd2, Pcna, Pcnx1, Pcnx3, Pcnx4, Pcolce, Pcx, Pcyox1, Pcyt1a, Pcyt2, Pdap1, Pdcd11, Pdcd1lg2, Pdcd4, Pdcd5, Pdcd6, Pdcd6ip, Pdcd7, Pdcl, Pde12, Pde3b, Pde4a, Pde4b, Pde4d,
Pde5a, Pde7a, Pdgfrb, Pdha1, Pdhb, Pdhx, Pdia3, Pdia4, Pdia6, Pdik1l, Pdk1, Pdk2, Pdk3, Pdlim3, Pdlim5, Pdlim7, Pdp1, Pdp2, Pdpk1, Pdpr, Pds5a, Pds5b, Pdxdc1, Pdzd8, Pdzrn3,
Peak1, Pecam1, Peg10, Peli1, Pelp1, Pepd, Per1, Per3, Pes1, Pex1, Pex19, Pex5, Pex6, Pfas, Pfkfb1, Pfkfb3, Pfkm, Pfkp, Pgap1, Pgap2, Pgd, Pggt1b, Pgk1, Pglyrp2, Pgm2l1,
Pgp, Pgpep1, Pgrmc2, Pgs1, Phactr4, Phaf1, Phb2, Phc2, Phc3, Phf1, Phf10, Phf11c, Phf12, Phf20, Phf20l1, Phf21a, Phf23, Phf3, Phf5a, Phf6, Phf8, Phip, Phkb, Phkg2, Phlda3,
Phldb2, Phlpp2, Phtf1, Phtf2, Phyh, Pi15, Pi4k2b, Pi4ka, Pi4kb, Pias1, Pias2, Pias4, Picalm, Piezo1, Pif1, Piga, Pigc, Pigf, Pigg, Pigk, Pigm, Pign, Pigq, Pigr, Pigu,
Pigx, Pih1d1, Pik3ap1, Pik3c2a, Pik3c3, Pik3ca, Pik3cb, Pik3cd, Pik3cg, Pik3ip1, Pik3r1, Pik3r2, Pik3r3, Pik3r4, Pik3r5, Pikfyve, Pim1, Pimreg, Pip4k2a, Pip4k2b, Pip4p1, Pip4p2, Pip5k1a, Pipox, Pirb,
Pitpna, Pitpnc1, Pitrm1, Pitx2, Pja2, Pkd1, Pkd2, Pkia, Pkm, Pkmyt1, Pkn1, Pkn2, Pknox1, Pkp4, Pla2g6, Pla2r1, Plaa, Plaat3, Plag1, Plagl1, Plagl2, Plcb2, Plcd1, Plcg1, Plcl1,
Plcl2, Plcxd2, Pld1, Plec, Plek, Plekha1, Plekha2, Plekha3, Plekha5, Plekha6, Plekha7, Plekha8, Plekhb2, Plekhf2, Plekhg5, Plekhh1, Plekhj1, Plekhm1, Plekhm2, Plekhm3, Plekho2, Plg, Plk2, Plk3, Plk4,
Plod2, Plod3, Plpp1, Plpp3, Plrg1, Plscr3, Plscr4, Pltp, Plxna1, Plxna2, Plxna3, Plxnb2, Plxnc1, Plxnd1, Pm20d2, Pmaip1, Pmf1, Pml, Pmp22, Pmpca, Pmpcb, Pms1, Pnisr, Pnkd, Pnma8b,
Pnn, Pno1, Pnpla2, Pnpla8, Pnpt1, Pnrc1, Podnl1, Pofut1, Pogk, Poglut1, Pogz, Pola1, Pola2, Poldip2, Pole, Pole2, Pole3, Polg2, Polk, Poll, Polm, Polq, Polr1a, Polr1d, Polr2a,
Polr2b, Polr2e, Polr2h, Polr2m, Polr3a, Polr3b, Polr3c, Polr3e, Polr3f, Polr3g, Polr3k, Pom121, Pomgnt1, Pomk, Pon1, Pon2, Popdc1, Porcn, Postn, Pot1a, Pou2af1, Pou2f1, Pou6f1, Ppa1, Ppara,
Ppargc1a, Ppargc1b, Ppfia1, Ppfibp1, Ppfibp2, Pphln1, Ppib, Ppig, Ppil3, Ppil4, Ppm1a, Ppm1b, Ppm1d, Ppm1f, Ppm1g, Ppm1h, Ppm1l, Ppme1, Ppp1cb, Ppp1r11, Ppp1r12a, Ppp1r12c, Ppp1r13b, Ppp1r14c, Ppp1r15b,
Ppp1r16b, Ppp1r21, Ppp1r35, Ppp1r37, Ppp1r3b, Ppp1r3c, Ppp1r3e, Ppp1r3g, Ppp1r7, Ppp1r8, Ppp1r9b, Ppp2ca, Ppp2cb, Ppp2r2d, Ppp2r3a, Ppp2r5a, Ppp2r5c, Ppp2r5d, Ppp2r5e, Ppp3ca, Ppp3cb, Ppp3cc, Ppp3r1, Ppp4c, Ppp4r3a,
Ppp4r3b, Ppp6c, Ppp6r1, Ppp6r3, Ppt1, Ppt2, Pptc7, Ppwd1, Prag1, Prc1, Prdm1, Prdm16, Prdm2, Prdx2, Prdx3, Prelp, Prep, Prex1, Prf1, Prim1, Prim2, Prkaa1, Prkaa2, Prkab2, Prkaca,
Prkacb, Prkag1, Prkag2, Prkar1a, Prkar2a, Prkca, Prkcb, Prkcd, Prkce, Prkch, Prkci, Prkcq, Prkd3, Prkdc, Prkx, Prmt1, Prmt5, Prmt9, Prnp, Proc, Prodh, Prodh2, Prorsd1, Pros1, Proser2,
Prpf18, Prpf19, Prpf38a, Prpf38b, Prpf39, Prpf4, Prpf40a, Prpf4b, Prpf6, Prpf8, Prps1, Prps1l3, Prps2, Prr11, Prr13, Prr14, Prr14l, Prr15, Prr5, Prrc1, Prrc2a, Prrc2b, Prrc2c, Prrg1, Prrx1,
Prrx2, Prtg, Prune2, Psap, Psd3, Psd4, Psen1, Psen2, Psip1, Pskh1, Psma1, Psma2, Psma4, Psma5, Psma7, Psmb4, Psmb7, Psmb8, Psmb9, Psmc1, Psmc2, Psmc6, Psmd1, Psmd12, Psmd13,
Psmd2, Psmd5, Psmd9, Psme2b, Psme3, Psme4, Pspc1, Ptar1, Ptbp1, Ptbp2, Ptbp3, Ptcd1, Ptcd3, Ptch1, Ptdss1, Pten, Pter, Ptger4, Ptges3, Ptgfrn, Ptgir, Ptgr3, Ptgs1, Ptk2, Ptk2b,
Ptp4a1, Ptpn1, Ptpn11, Ptpn12, Ptpn14, Ptpn2, Ptpn21, Ptpn22, Ptpn23, Ptpn3, Ptpn4, Ptpn5, Ptpn6, Ptpn7, Ptpn9, Ptprb, Ptprc, Ptprd, Ptprf, Ptprg, Ptrh2, Pts, Pttg1ip, Puf60, Pum1,
Pum2, Pum3, Pura, Purb, Pus1, Pvr, Pwwp2a, Pwwp3a, Pxdc1, Pxdn, Pxk, Pxmp2, Pxn, Pygl, Pygo2, Pyroxd2, Qars1, Qki, Qpct, Qpctl, Qprt, Qrich1, Qsox2, R3hcc1l, R3hdm1,
R3hdm2, Rab10, Rab11a, Rab11b, Rab11fip1, Rab11fip2, Rab11fip3, Rab12, Rab13, Rab14, Rab18, Rab1a, Rab21, Rab22a, Rab27a, Rab2a, Rab31, Rab33b, Rab34, Rab39a, Rab39b, Rab3gap1, Rab3gap2, Rab3ip, Rab43,
Rab5a, Rab5b, Rab5c, Rab6a, Rab6b, Rab7, Rab8b, Rab9, Rabep1, Rabgap1, Rabgap1l, Rabggta, Rabggtb, Rabl2, Rac1, Racgap1, Rack1, Rad17, Rad18, Rad21, Rad23b, Rad51b, Rad51c, Rad54b, Rad54l,
Rad54l2, Rad9a, Raf1, Rai1, Rai14, Ralbp1, Ralgapa1, Ralgapa2, Ralgapb, Ralgps1, Ralgps2, Raly, Ranbp10, Ranbp2, Ranbp9, Rap1b, Rap1gap2, Rap1gds1, Rap2a, Rap2b, Rap2c, Rapgef2, Rapgef4, Rapgef6, Raph1,
Rara, Rarb, Rarg, Rarres2, Rars1, Rasa1, Rasa2, Rasa3, Rasal2, Rasal3, Rasgef1a, Rasgrp1, Rasgrp2, Rasl11b, Rasl12, Rassf2, Rassf3, Rassf5, Rassf8, Raver1, Rb1, Rb1cc1, Rbbp4, Rbbp5, Rbbp6,
Rbbp7, Rbbp9, Rbck1, Rbfa, Rbfox2, Rbl1, Rbl2, Rbm12, Rbm12b2, Rbm14, Rbm15, Rbm15b, Rbm18, Rbm22, Rbm24, Rbm25, Rbm26, Rbm27, Rbm33, Rbm34, Rbm38, Rbm39, Rbm4, Rbm6, Rbms1,
Rbms2, Rbp4, Rbpj, Rbsn, Rc3h1, Rc3h2, Rcan3, Rcc2, Rchy1, Rcn1, Rcn2, Rcor1, Rcor3, Rdh10, Rdh12, Rdh13, Rdh14, Rdm1, Rdx, Reck, Reep3, Reep5, Reep6, Rel, Rela,
Relch, Rell1, Reln, Reps2, Rere, Resf1, Rest, Retreg1, Retreg2, Retreg3, Retsat, Rev3l, Rex1bd, Rexo1, Rexo2, Rfc2, Rfc3, Rfng, Rfwd3, Rfx1, Rfx3, Rfx5, Rfx7, Rgcc, Rgl1,
Rgma, Rgmb, Rgn, Rgp1, Rgs12, Rgs16, Rgs19, Rgs5, Rhbdd1, Rhbdf2, Rhob, Rhobtb1, Rhobtb3, Rhoc, Rhod, Rhof, Rhoq, Rhot1, Rhot2, Rhou, Ric1, Ric8b, Rictor, Rif1, Rin2,
Rinl, Riok1, Riok3, Riox1, Riox2, Ripk1, Ripk2, Ripor2, Rlf, Rlim, Rmdn1, Rmdn3, Rmi1, Rmi2, Rmnd5a, Rmnd5b, Rmp24, Rnase4, Rnaseh2a, Rnasek, Rnasel, Rnd3, Rnf10, Rnf103, Rnf11,
Rnf111, Rnf114, Rnf115, Rnf122, Rnf130, Rnf138, Rnf139, Rnf145, Rnf146, Rnf149, Rnf150, Rnf152, Rnf157, Rnf167, Rnf169, Rnf181, Rnf185, Rnf19a, Rnf19b, Rnf2, Rnf20, Rnf213, Rnf216, Rnf217, Rnf24,
Rnf38, Rnf43, Rnf44, Rnf6, Rnf7, Rnf8, Rnft1, Rngtt, Rnmt, Ro60, Rock1, Rock2, Rora, Rp2, Rpa1, Rpa2, Rpa3, Rpe, Rpf2, Rpgrip1l, Rpia, Rpl30, Rpl31, Rpl37, Rpl37a,
Rpl4, Rpl7l1, Rpl9, Rplp0, Rpn1, Rpn2, Rpp38, Rpp40, Rprd2, Rps13, Rps19bp1, Rps20, Rps24, Rps26, Rps27l, Rps3, Rps6ka1, Rps6ka3, Rps6ka4, Rps6ka5, Rps6kb1, Rptor, Rpusd1, Rpusd4, Rraga,
Rragc, Rragd, Rras, Rreb1, Rrm1, Rrm2, Rrn3, Rrp1, Rrp1b, Rsad2, Rsbn1, Rsbn1l, Rsf1, Rsl1d1, Rspry1, Rsrc2, Rsrp1, Rsu1, Rtcb, Rtf1, Rtn3, Rtn4, Rtraf, Rttn, Rubcn,
Rufy2, Rundc1, Runx1, Runx2, Runx3, Rwdd4a, Rxra, Rxylt1, Ryk, Ryr1, S100pbp, S1pr1, S1pr2, Sack1g, Sacm1l, Sacs, Samd1, Samd4, Samd8, Samhd1, Samm50, Samtor, Sanbr, Sap130, Sap18,
Sap30, Sar1a, Sar1b, Sardh, Sars1, Sart1, Sash1, Sash3, Sass6, Sat1, Satb1, Satb2, Sbf1, Sbf2, Sbno1, Sc5d, Scaf11, Scaf4, Scaf8, Scai, Scamp1, Scamp2, Scarb1, Scarb2, Scarf2,
Scd1, Scd2, Scfd1, Scfd2, Scml4, Scn5a, Scoc, Scp2, Scrib, Scyl1, Scyl2, Scyl3, Sdc2, Sdc4, Sdcbp, Sdccag8, Sde2, Sdf4, Sdha, Sdhc, Sdhd, Sdr9c7, Sds, Sec11a, Sec14l1,
Sec14l2, Sec14l4, Sec16a, Sec16b, Sec22a, Sec22b, Sec22c, Sec23a, Sec23b, Sec23ip, Sec24a, Sec24b, Sec24c, Sec24d, Sec31a, Sec61b, Sec62, Sec63, Secisbp2l, Seh1l, Sel1l, Selenbp1, Selenof, Selenoh, Selenoi,
Selenop, Selenos, Selenot, Sell, Selp, Sema4b, Sema4c, Sema4d, Sema4f, Sema6a, Sema7a, Senp1, Senp2, Senp5, Senp6, Senp7, Sephs1, Sepsecs, Septin10, Septin11, Septin2, Septin6, Septin7, Septin8, Septin9,
Serbp1, Serf2, Serhl, Serinc1, Serinc3, Serinc5, Serp1, Serpina10, Serpina12, Serpina1a, Serpina1b, Serpina1c, Serpina1d, Serpina1e, Serpina3k, Serpina3n, Serpina6, Serpinb6b, Serpinc1, Serpind1, Serpine1, Serpine2, Serpinf2, Sertad1, Sertad2,
Sesn1, Sesn2, Sesn3, Sestd1, Setbp1, Setd1b, Setd2, Setd5, Setd7, Setx, Sf3a1, Sf3a3, Sf3b1, Sf3b2, Sf3b3, Sf3b5, Sfi1, Sfmbt1, Sfpq, Sfr1, Sft2d2, Sft2d3, Sfxn3, Sgca, Sgcb,
Sgcg, Sgk1, Sgk3, Sgms1, Sgms2, Sgpl1, Sgpp1, Sgsm3, Sgtb, Sh2b3, Sh3bgrl, Sh3bp2, Sh3bp5, Sh3bp5l, Sh3d19, Sh3gl1, Sh3gl3, Sh3glb1, Sh3kbp1, Sh3pxd2a, Sh3rf1, Shank2, Sharpin, Shc1, Shc4,
Shcbp1, Shisal1, Shld1, Shoc2, Shprh, Shtn1, Siae, Siah1a, Siah2, Sidt2, Sigirr, Sigmar1, Sik1, Sik2, Sik3, Sike1, Simc1, Sin3a, Sipa1l1, Sirt1, Sirt4, Sirt7, Siva1, Six4, Ska2,
Skap2, Ski, Skic3, Skida1, Skil, Skp1, Skp2, Sla, Slain1, Slain2, Slamf7, Slbp, Slc10a1, Slc10a3, Slc10a7, Slc11a2, Slc12a2, Slc12a6, Slc12a7, Slc15a4, Slc16a1, Slc16a10, Slc16a12, Slc16a2, Slc16a3,
Slc16a6, Slc17a2, Slc17a5, Slc17a8, Slc18a2, Slc19a2, Slc1a2, Slc1a5, Slc20a1, Slc22a23, Slc22a7, Slc23a2, Slc25a10, Slc25a11, Slc25a12, Slc25a13, Slc25a15, Slc25a16, Slc25a17, Slc25a20, Slc25a23, Slc25a24, Slc25a25, Slc25a26, Slc25a28,
Slc25a3, Slc25a32, Slc25a33, Slc25a36, Slc25a37, Slc25a39, Slc25a4, Slc25a40, Slc25a42, Slc25a44, Slc25a45, Slc25a46, Slc25a47, Slc25a5, Slc25a51, Slc26a1, Slc26a10, Slc26a2, Slc27a1, Slc27a2, Slc27a4, Slc27a5, Slc29a1, Slc29a2, Slc2a1,
Slc2a3, Slc2a6, Slc30a1, Slc30a4, Slc30a5, Slc30a6, Slc30a7, Slc30a9, Slc31a1, Slc31a2, Slc33a1, Slc35a2, Slc35a3, Slc35a5, Slc35b1, Slc35b2, Slc35b3, Slc35b4, Slc35d1, Slc35d2, Slc35d3, Slc35e1, Slc35f5, Slc36a1, Slc36a4,
Slc37a3, Slc37a4, Slc38a1, Slc38a10, Slc38a2, Slc38a4, Slc38a7, Slc38a9, Slc39a10, Slc39a14, Slc39a3, Slc39a9, Slc3a1, Slc3a2, Slc40a1, Slc41a1, Slc41a2, Slc43a3, Slc44a1, Slc44a2, Slc45a3, Slc45a4, Slc48a1, Slc49a3, Slc4a1ap,
Slc4a2, Slc4a7, Slc50a1, Slc52a2, Slc5a3, Slc61a1, Slc6a6, Slc6a8, Slc71a2, Slc72a1, Slc7a1, Slc7a2, Slc7a5, Slc7a6, Slc8a1, Slc9a1, Slc9a6, Slc9a7, Slc9a8, Slco1a1, Slco1b2, Slco2a1, Slco2b1, Slco4a1, Slco5a1,
Slf1, Slf2, Slk, Slmap, Slx1b, Slx4ip, Smad1, Smad2, Smad3, Smad4, Smad5, Smad6, Smad7, Smap1, Smap2, Smarca2, Smarca4, Smarca5, Smarcad1, Smarcb1, Smarcc1, Smarcc2, Smarcd1, Smarcd2, Smarcd3,
Smc2, Smc3, Smc4, Smc5, Smc6, Smchd1, Smcr8, Smg1, Smg5, Smg7, Smim10l2a, Smim12, Smim13, Smim14, Smim15, Smim7, Smim8, Smoc2, Smpd2, Smpdl3a, Smpdl3b, Smtn, Smtnl2, Smu1, Smug1,
Smurf1, Smurf2, Snai1, Snai2, Snap23, Snap29, Snapc1, Snd1, Snf8, Snip1, Snn, Snrk, Snrnp200, Snrpb, Snx10, Snx12, Snx13, Snx16, Snx17, Snx18, Snx2, Snx25, Snx27, Snx3, Snx30,
Snx4, Snx5, Snx7, Snx8, Snx9, Soat1, Sobp, Socs1, Socs2, Socs3, Socs4, Socs5, Socs6, Socs7, Sod2, Son, Sorbs2, Sord, Sorl1, Sort1, Sos1, Sos2, Sowahb, Sowahc, Sox11,
Sox6, Sox9, Sp1, Sp100, Sp2, Sp3, Spag5, Spag9, Sparc, Spart, Spast, Spata1, Spata13, Spata2, Spcs2, Spcs3, Specc1, Specc1l, Spen, Spg11, Spg21, Sphk2, Spidr, Spin1, Spin4,
Spindoc, Spink5, Spn, Spopl, Spp1, Sppl2a, Sppl2b, Sppl3, Spred1, Spred3, Sprtn, Spry1, Spryd3, Spryd4, Spsb1, Sptan1, Sptbn1, Sptbn2, Sptlc2, Sptssa, Spty2d1, Sqor, Sqstm1, Srbd1, Srd5a3,
Srebf1, Srebf2, Srek1, Srek1ip1, Srfbp1, Srgap2, Srgap3, Sri, Srp14, Srp54c, Srp68, Srp72, Srpk1, Srpk2, Srpra, Srrm1, Srrm2, Srrm4, Srrt, Srsf1, Srsf10, Srsf11, Srsf2, Srsf6, Srsf9,
Ss18, Ss18l1, Ssb, Ssbp2, Ssbp3, Ssh1, Ssh2, Sspn, Ssr1, Ssr2, Ssr3, Ssrp1, Ssu72, St13, St3gal1, St3gal4, St3gal5, St3gal6, St6gal1, St8sia1, St8sia4, Stab1, Stab2, Stac3, Stag1,
Stag2, Stam, Stam2, Stap1, Stard13, Stard4, Stard5, Stard6, Stard7, Stard9, Stat1, Stat2, Stat3, Stat4, Stat5b, Stau1, Stbd1, Stc1, Steap2, Steap4, Steep1, Stil, Stim2, Stimate, Stip1,
Stk10, Stk11, Stk11ip, Stk16, Stk17b, Stk24, Stk26, Stk3, Stk35, Stk38, Stk39, Stk4, Stk40, Stom, Ston1, Stox2, Stra6l, Stradb, Strap, Strip1, Strn, Strn3, Strn4, Stt3a, Stt3b,
Stub1, Stx11, Stx12, Stx16, Stx4a, Stx6, Stx7, Stxbp1, Stxbp3, Stxbp5, Styxl2, Sucla2, Suclg1, Suco, Suds3, Sufu, Sugt1, Sult1d1, Sumf1, Sumo1, Sun1, Sun2, Supt16, Supt20, Supt5,
Supt6, Supt7l, Supv3l1, Surf4, Susd3, Susd6, Suv39h1, Suv39h2, Suz12, Svil, Swap70, Swt1, Syce2, Syde1, Syf2, Sympk, Syncrip, Syne1, Syne2, Syne3, Synj1, Synj2, Synpo, Synpo2, Synrg,
Sypl1, Syt11, Sytl2, Szt2, Tab2, Tab3, Tacc1, Tacc2, Tacc3, Tada1, Taf1, Taf13, Taf1b, Taf3, Taf4, Taf4b, Taf5, Tanc1, Tanc2, Tank, Taok1, Taok2, Taok3, Tap1, Tapbp,
Tapbpl, Tapt1, Tardbp, Tars1, Tars3, Tasor, Tasor2, Tasp1, Tat, Tax1bp1, Tbc1d1, Tbc1d10b, Tbc1d12, Tbc1d14, Tbc1d15, Tbc1d20, Tbc1d22a, Tbc1d22b, Tbc1d23, Tbc1d24, Tbc1d2b, Tbc1d30, Tbc1d31, Tbc1d4, Tbc1d5,
Tbc1d8, Tbc1d8b, Tbc1d9b, Tbcb, Tbccd1, Tbce, Tbcel, Tbk1, Tbkbp1, Tbl1x, Tbl1xr1, Tbl2, Tbp, Tbpl1, Tbrg1, Tbrg4, Tbx15, Tbx18, Tbx21, Tcaim, Tcea1, Tceal8, Tceal9, Tceanc, Tcerg1,
Tcf12, Tcf20, Tcf4, Tcf7l2, Tcn2, Tcp1, Tcp11l2, Tcta, Tdp2, Tdrd7, Tdrkh, Tead1, Tecpr1, Tecr, Tefm, Tenm3, Tent2, Tent4a, Tent4b, Tent5a, Tent5c, Tepsin, Terf1, Terf2ip, Tes,
Tet1, Tet2, Tet3, Tex10, Tex2, Tex261, Tex30, Tfam, Tfap4, Tfcp2, Tfdp1, Tfdp2, Tfe3, Tfeb, Tfg, Tfip11, Tfr2, Tfrc, Tgds, Tgfb2, Tgfb3, Tgfbr1, Tgfbr2, Tgfbr3, Tgif1,
Tgm2, Tgoln1, Tgs1, Thada, Thap1, Thap12, Thap2, Thap4, Thbs1, Thbs2, Themis, Thg1l, Thnsl1, Thoc1, Thoc2, Thoc3, Thoc6, Thoc7, Thop1, Thra, Thrb, Thumpd1, Thumpd3, Thy1, Tia1,
Tiam1, Tiam2, Timm10, Timm17a, Timm44, Timm9, Timp2, Timp3, Tiparp, Tiprl, Tjp1, Tjp3, Tk1, Tkfc, Tkt, Tlcd1, Tlcd4, Tle3, Tle4, Tlk1, Tln1, Tln2, Tlr3, Tlr4, Tm2d2,
Tm4sf1, Tm7sf3, Tm9sf1, Tm9sf2, Tm9sf3, Tma7, Tmbim6, Tmc6, Tmc8, Tmcc1, Tmcc3, Tmco1, Tmed5, Tmed7, Tmed8, Tmed9, Tmem106b, Tmem106c, Tmem109, Tmem119, Tmem123, Tmem126b, Tmem127, Tmem128, Tmem129,
Tmem131, Tmem131l, Tmem135, Tmem147, Tmem154, Tmem163, Tmem164, Tmem167, Tmem167b, Tmem168, Tmem170, Tmem170b, Tmem175, Tmem176a, Tmem18, Tmem181a, Tmem183a, Tmem184b, Tmem185b, Tmem186, Tmem209, Tmem214, Tmem230, Tmem234, Tmem243,
Tmem245, Tmem248, Tmem256, Tmem33, Tmem35b, Tmem38a, Tmem38b, Tmem39b, Tmem45a, Tmem47, Tmem50b, Tmem59, Tmem62, Tmem63a, Tmem63b, Tmem64, Tmem65, Tmem68, Tmem69, Tmem70, Tmem71, Tmem87a, Tmem87b, Tmem94, Tmem97,
Tmem98, Tmf1, Tmpo, Tmprss6, Tmsb10, Tmt1b, Tmtc2, Tmub2, Tmx1, Tmx3, Tmx4, Tnfaip1, Tnfaip3, Tnfaip8, Tnfaip8l1, Tnfaip8l2, Tnfrsf13b, Tnfrsf18, Tnfrsf1a, Tnfrsf1b, Tnfrsf21, Tnfrsf22, Tnfrsf26, Tnfrsf4, Tnfrsf8,
Tnfsf11, Tnfsf14, Tnfsf8, Tnfsf9, Tnik, Tnks, Tnks2, Tnnt1, Tnnt2, Tnnt3, Tnpo1, Tnpo2, Tnpo3, Tnrc18, Tnrc6a, Tnrc6b, Tnrc6c, Tns1, Tns2, Tns3, Tob1, Tob2, Togaram1, Tollip, Tom1l2,
Tomm22, Tomm40l, Tomm6, Tomm70a, Top1, Top2a, Top2b, Topbp1, Topors, Tor1aip1, Tor1aip2, Tor1b, Tor3a, Tor4a, Tox, Tox4, Tpcn1, Tpcn2, Tpm1, Tpm4, Tpp1, Tpp2, Tpr, Tpra1, Tpx2,
Tra2a, Trabd, Tradd, Traf1, Traf2, Traf3, Traf3ip2, Traf6, Traf7, Trafd1, Trak1, Trak2, Tram1, Trap1, Trappc10, Trappc11, Trappc12, Trappc13, Trappc3, Trappc4, Trappc5, Trappc8, Trerf1, Trex1, Trib1,
Trib2, Trim13, Trim23, Trim25, Trim27, Trim28, Trim30d, Trim32, Trim33, Trim35, Trim36, Trim37, Trim41, Trim44, Trim56, Trim58, Trim59, Trim63, Trim8, Trio, Trip10, Trip11, Trip12, Trip13, Trir,
Trmt10b, Trmt11, Trmt1l, Trmt2b, Trmt5, Trmt6, Trp53, Trp53bp1, Trp53bp2, Trp53i13, Trp53inp1, Trp53inp2, Trpc4ap, Trpm7, Trps1, Trpv2, Trrap, Tsc1, Tsc2, Tsc22d1, Tsc22d2, Tsc22d3, Tsg101, Tshz1, Tsku,
Tsn, Tsnax, Tspan12, Tspan13, Tspan2, Tspan4, Tspan5, Tspan9, Tspo, Tspyl1, Tsr1, Tst, Tstd3, Ttbk2, Ttc13, Ttc14, Ttc17, Ttc19, Ttc21b, Ttc27, Ttc3, Ttc33, Ttc38, Ttc39b, Ttc4,
Ttc7, Ttc8, Ttc9, Ttc9c, Ttk, Ttll12, Ttll4, Ttll5, Ttn, Ttpa, Ttpal, Ttr, Ttyh2, Ttyh3, Tuba1b, Tuba4a, Tubb4b, Tubb6, Tube1, Tubgcp5, Tubgcp6, Tuft1, Tulp4, Tusc2, Tut1,
Tut4, Tut7, Tvp23b, Twf1, Twnk, Twsg1, Txlna, Txn2, Txndc11, Txndc12, Txndc15, Txndc5, Txnip, Txnrd1, Tyk2, Tyms, U2surp, Uap1, Uba1, Uba3, Uba5, Uba6, Uba7, Ubac1, Ubald1,
Ubap1, Ubap2, Ubap2l, Ubash3a, Ubc, Ube2a, Ube2b, Ube2d1, Ube2d2a, Ube2d3, Ube2e1, Ube2e2, Ube2f, Ube2g1, Ube2h, Ube2j1, Ube2k, Ube2l3, Ube2n, Ube2o, Ube2q1, Ube2q2, Ube2v2, Ube2w, Ube2z,
Ube3a, Ube3b, Ube3c, Ube4a, Ube4b, Ubfd1, Ubl3, Ubl4a, Ubl5, Ubl7, Ubn1, Ubn2, Ubox5, Ubp1, Ubqln1, Ubqln2, Ubr1, Ubr2, Ubr3, Ubr4, Ubr5, Ubr7, Ubtf, Ubxn2b, Ubxn4,
Ubxn7, Uck2, Ucp2, Uevld, Ufd1, Ufl1, Ufsp2, Ugcg, Ugdh, Uggt2, Ugp2, Ugt1a1, Ugt2b1, Ugt2b34, Ugt2b5, Ugt3a1, Ugt3a2, Uhmk1, Uhrf1, Uhrf2, Uimc1, Ulk1, Ulk2, Umad1, Umps,
Unc119b, Unc13d, Unc45b, Unc50, Unc93b1, Unk, Unkl, Uox, Upf1, Upf2, Upp1, Upp2, Uqcc1, Uqcr10, Uqcrb, Uqcrc1, Uqcrc2, Uqcrfs1, Uqcrh, Urb1, Urb2, Urgcp, Uri1, Uroc1, Usf3,
Uso1, Usp10, Usp12, Usp13, Usp14, Usp15, Usp16, Usp21, Usp22, Usp24, Usp25, Usp28, Usp3, Usp31, Usp32, Usp33, Usp34, Usp36, Usp37, Usp38, Usp39, Usp4, Usp40, Usp42, Usp45,
Usp46, Usp47, Usp48, Usp49, Usp5, Usp53, Usp54, Usp6nl, Usp7, Usp8, Usp9x, Uspl1, Ust, Utp14b, Utp15, Utp18, Utp20, Utp25, Utp4, Utp6, Utrn, Uty, Uxs1, Vamp2, Vamp3,
Vangl1, Vapa, Vapb, Vasn, Vasp, Vav2, Vbp1, Vcan, Vcl, Vcpip1, Vcpkmt, Vdac1, Vdac2, Vezf1, Vezt, Vgll3, Vgll4, Vhl, Vim, Vipas39, Virma, Vkorc1, Vkorc1l1, Vldlr, Vmn1r66,
Vmp1, Vopp1, Vps11, Vps13a, Vps13b, Vps13c, Vps13d, Vps25, Vps26a, Vps26c, Vps35, Vps35l, Vps37a, Vps41, Vps4b, Vps50, Vps52, Vps53, Vps54, Vps8, Vrk1, Vrk3, Vsir, Vta1, Vtn,
Vwa8, Wac, Wapl, Wars1, Was, Wasf2, Washc4, Wasl, Wbp11, Wbp1l, Wbp2, Wbp4, Wdcp, Wdfy1, Wdfy3, Wdfy4, Wdr1, Wdr11, Wdr13, Wdr19, Wdr20, Wdr26, Wdr3, Wdr33, Wdr35,
Wdr37, Wdr43, Wdr44, Wdr45, Wdr47, Wdr48, Wdr59, Wdr6, Wdr7, Wdr82, Wdr89, Wdtc1, Wee1, Wfdc21, Wfs1, Wipf1, Wipf2, Wipi2, Wiz, Wls, Wnk1, Wrn, Wrnip1, Wsb1, Wsb2,
Wtap, Wwc2, Wwp1, Wwp2, Wwtr1, Xab2, Xbp1, Xiap, Xirp2, Xk, Xpc, Xpnpep1, Xpnpep3, Xpo1, Xpo4, Xpo6, Xpo7, Xpot, Xpr1, Xrcc2, Xrcc4, Xrcc6, Xrn1, Xrn2, Xtbd1,
Xylt1, Yaf2, Yap1, Yars2, Yeats2, Yes1, Yif1b, Yipf2, Yipf3, Yipf4, Yipf5, Yipf6, Ylpm1, Yme1l1, Yod1, Ypel2, Ypel3, Ypel4, Ythdc1, Ythdc2, Ythdf2, Ythdf3, Ywhab, Ywhae, Ywhaz,
Yy1, Zap70, Zbed6, Zbp1, Zbtb1, Zbtb10, Zbtb11, Zbtb18, Zbtb20, Zbtb21, Zbtb24, Zbtb25, Zbtb26, Zbtb33, Zbtb34, Zbtb35, Zbtb37, Zbtb38, Zbtb39, Zbtb4, Zbtb40, Zbtb41, Zbtb43, Zbtb44, Zbtb46,
Zbtb47, Zbtb5, Zbtb6, Zbtb7a, Zbtb7c, Zbtb9, Zc2hc1a, Zc3h12c, Zc3h12d, Zc3h13, Zc3h14, Zc3h15, Zc3h4, Zc3h6, Zc3h7a, Zc3h7b, Zc3h8, Zc3hav1, Zcchc14, Zcchc2, Zcchc24, Zcchc3, Zcchc4, Zcchc8, Zdhhc1,
Zdhhc13, Zdhhc15, Zdhhc16, Zdhhc17, Zdhhc18, Zdhhc20, Zdhhc21, Zdhhc3, Zdhhc6, Zdhhc7, Zdhhc8, Zdhhc9, Zeb1, Zeb2, Zer1, Zfand3, Zfand4, Zfand6, Zfc3h1, Zfhx2, Zfhx3, Zfhx4, Zfp1, Zfp106, Zfp110,
Zfp119b, Zfp120, Zfp141, Zfp143, Zfp148, Zfp157, Zfp160, Zfp207, Zfp212, Zfp213, Zfp217, Zfp236, Zfp24, Zfp251, Zfp26, Zfp260, Zfp263, Zfp273, Zfp275, Zfp280b, Zfp280c, Zfp280d, Zfp281, Zfp282, Zfp292,
Zfp296, Zfp318, Zfp319, Zfp322a, Zfp326, Zfp329, Zfp346, Zfp354c, Zfp36, Zfp362, Zfp367, Zfp36l1, Zfp36l2, Zfp385a, Zfp385b, Zfp407, Zfp408, Zfp41, Zfp410, Zfp422, Zfp438, Zfp445, Zfp451, Zfp456, Zfp46,
Zfp462, Zfp472, Zfp473, Zfp507, Zfp51, Zfp512, Zfp512b, Zfp513, Zfp516, Zfp518a, Zfp518b, Zfp52, Zfp53, Zfp532, Zfp568, Zfp574, Zfp58, Zfp580, Zfp592, Zfp597, Zfp598, Zfp60, Zfp608, Zfp609, Zfp62,
Zfp622, Zfp638, Zfp639, Zfp644, Zfp646, Zfp65, Zfp652, Zfp654, Zfp655, Zfp664, Zfp677, Zfp687, Zfp689, Zfp69, Zfp703, Zfp704, Zfp706, Zfp707, Zfp708, Zfp72, Zfp729b, Zfp738, Zfp740, Zfp748, Zfp770,
Zfp772, Zfp777, Zfp788, Zfp800, Zfp81, Zfp820, Zfp827, Zfp830, Zfp831, Zfp865, Zfp87, Zfp871, Zfp9, Zfp91, Zfp933, Zfp937, Zfp948, Zfp954, Zfp955b, Zfp961, Zfp994, Zfr, Zfta, Zfx, Zfyve16,
Zfyve21, Zfyve26, Zhx1, Zhx2, Zhx3, Zic1, Zkscan1, Zkscan3, Zkscan6, Zkscan8, Zmat2, Zmat3, Zmiz1, Zmiz2, Zmpste24, Zmym1, Zmym2, Zmym4, Zmym5, Zmym6, Zmynd11, Zmynd8, Znfx1, Zng1, Znrf1,
Znrf2, Znrf3, Zpr1, Zranb1, Zranb2, Zranb3, Zrsr2-ps1, Zscan12, Zscan26, Zscan29, Zswim3, Zswim4, Zswim6, Zswim8, Zup1, Zwilch, Zwint, Zxdc, Zyg11b, Zzef1, Zzz3

Targets supported by HITS-CLIP; Other; qPCR (2):
- Vegfa (vascular endothelial growth factor A)
- Hif1a (hypoxia inducible factor 1, alpha subunit)

Targets supported by HITS-CLIP; qCLASH (1):
Paip1
